4-phenylbutylamine
Rattus norvegicus, Comparative Toxicogenomics Database, MeSH C121358

Interactions in context:
- 4-phenylbutylamine inhibits the reaction [4-hydroxy-2-nonenal results in increased expression of BBC3 mRNA] (PMID 24291486)
- 4-phenylbutylamine inhibits the reaction [4-hydroxy-2-nonenal results in increased expression of HMOX1 mRNA] (PMID 24291486)
- 4-phenylbutylamine inhibits the reaction [4-hydroxy-2-nonenal results in increased expression of TRIB3 mRNA] (PMID 24291486)
